Amidine + H2O <=> Amide + Ammonia
KEGG reaction R06138

[Equation]
Amidine + H2O <=> Amide + Ammonia

[Compounds]
* H2O (C00001, H2O)
* Ammonia (C00014, NH3)
* Amide (C00241, CH2NOR)
* Amidine (C06060)

[Substrate-product pairs]
* Amide / Amidine (RC01490)

[Enzymes]
* agmatine deiminase (EC 3.5.3.12)
* formimidoylglutamate deiminase (EC 3.5.3.13)
* formimidoylaspartate deiminase (EC 3.5.3.5)
* arginine deiminase (EC 3.5.3.6)
* allantoate deiminase (EC 3.5.3.9)

[Comment]
* general reaction
